MNXR204029: reaction in the MetaNetX namespace

Reaction: (3E)-5-oxopent-3-ene-1,2,5-tricarboxylic acid = (2Z,4E)-5-hydroxypenta-2,4-diene-1,2,5-tricarboxylic acid
Mass and charge balanced.

The same reaction in each source database:
- VMH 5CM2HMUDI: 5-Carboxymethyl-2-hydroxymuconate => 5-Carboxy-2-oxohept-3-enedioate
